MNXR171288: reaction in the MetaNetX namespace

Reaction: adenosine 3',5'-bisphosphate + H(+) + firefly D-sulfoluciferin = 3'-phosphoadenylyl sulfate + firefly D-luciferin
Mass and charge balanced.
Compounds:
- adenosine 3',5'-bisphosphate (MNXM1103458; chebi:58343), C10H11N5O10P2, charge -4, SMILES NC1=NC=NC2=C1N=CN2[C@@H]1O[C@H](COP(=O)([O-])[O-])[C@@H](OP(=O)([O-])[O-])[C@H]1O
- H(+) (MNXM1; mnx:PROTON), H, charge 1, SMILES [H+]
- firefly D-sulfoluciferin (MNXM512063; chebi:143025), C11H6N2O6S3, charge -2, SMILES O=C([O-])[C@H]1CSC(C2=NC3=CC=C(OS(=O)(=O)[O-])C=C3S2)=N1
- 3'-phosphoadenylyl sulfate (MNXM1104555; chebi:58339), C10H11N5O13P2S, charge -4, SMILES NC1=NC=NC2=C1N=CN2[C@@H]1O[C@H](COP(=O)([O-])OS(=O)(=O)[O-])[C@@H](OP(=O)([O-])[O-])[C@H]1O
- firefly D-luciferin (MNXM3700; chebi:58038), C11H7N2O3S2, charge -1, SMILES O=C([O-])[C@H]1CSC(C2=NC3=CC=C(O)C=C3S2)=N1

The same reaction in each source database:
- Rhea 59300: firefly D-luciferin + 3'-phosphoadenylyl sulfate = firefly D-sulfoluciferin + adenosine 3',5'-bisphosphate + H(+)
